COA4 (Homo sapiens): relations recorded in Comparative Toxicogenomics Database
Gene-to-gene relations here were derived automatically, often by joining two papers through a shared chemical. They need not mean that one gene acts on the other.

COA4 has its state changed by AQP7 [PMID 11972053, 32406909]; AQP9 [PMID 11972053, 19341753, 32406909]; AS3MT [PMID 28537708, 32406909]; CTSL [PMID 23968587, 32406909]; GSTO1 [PMID 16930657, 32406909]; PNP [PMID 12928150, 19248796, 32406909]; SLCO1B1 [PMID 16479312, 32406909].
COA4 is affected by arsenite(3-) [PMID 32406909]; atrazine [PMID 22378314]; cobalt dichloride [PMID 19376846, 24386269]; copper(II) sulfate [PMID 19549813]; disodium selenite [PMID 18175754]; fulvestrant [PMID 31601247]; gold molecular entity [PMID 34973136]; menadione [PMID 20044591]; ozone [PMID 35430440]; paracetamol [PMID 29067470]; perfluorooctanoic acid [PMID 26879310]; temozolomide [PMID 31758290]; urethane [PMID 28818685].
COA4 is in a complex with G3BP1.